Pathway: lipopolysaccharide metabolism
Organism: Shigella boydii serotype 4 (strain Sb227)

Class: Bacterial outer membrane biogenesis

Member: Lipopolysaccharide core heptose(II)-phosphate phosphatase, gene ais (SBO_2289), UniProt Q31YK5, EC 3.1.3.-
  Location: Periplasm
  Function: Catalyzes the dephosphorylation of heptose(II) of the outer membrane lipopolysaccharide core.
  Evidence for the pathway: by sequence model
